Organism: Pseudomonas aeruginosa PAO1
Location: Unknown
General function: oxylipin biosynthetic process
Specific function: electron carrier activity, heme binding, dioxygenase activity

Gene Ontology
Function: electron carrier activity; heme binding; dioxygenase activity
Process: oxylipin biosynthetic process

Protein: oleate 10S-lipoxygenase (PA2077)